Curated chemical-gene interactions, Comparative Toxicogenomics Database
Organism: Homo sapiens

The compound results in decreased activity of protein:
- CYP2C19, CYP2C9, CYP3A4 (PMID 15328084)
- CA1, CA2 (PMID 31478295)
- CYP1B1 (PMID 33814510)

Interactions in context:
- CYP2C19 protein affects the metabolism of the compound (PMID 15914520)
- CYP2C9 protein affects the metabolism of the compound (PMID 15914520)
- CYP3A4 protein affects the metabolism of the compound (PMID 15914520)
- CYP51A1 gene inhibits the reaction [the compound results in decreased chemical synthesis of Ergosterol] (PMID 18694951)
- CYP51A1 gene inhibits the reaction [the compound results in decreased metabolism of and results in increased abundance of 14-methylergosta-8,24(28)-dien-3,6-diol] (PMID 18694951)
- CYP51A1 gene inhibits the reaction [the compound results in decreased metabolism of and results in increased abundance of Lanosterol] (PMID 18694951)
- CYP51A1 gene results in decreased susceptibility to the compound (PMID 18694951)

Effects on cell and tissue processes:
- CYP51A1 gene inhibits the reaction [the compound results in decreased positive regulation of cell population proliferation] (PMID 18694951)

Compound: Voriconazole (MeSH D065819)
